Regulon: UxuR regulon
Species: Clostridium bolteae ATCC BAA-613
Database: RegPrecise 3
Biological process: Glucuronate utilization
Regulator family: LacI
Regulator locus tag: CLOBOL_01979
Regulog: UxuR - Clostridia-3
Regulator type: Transcription factor
Size: 5 genes in 4 operons
Method: comparative genomics reconstruction; positions are relative to the first gene's start codon

Regulated operons:
- uxaB2. Sites: AAATGTAAATACTTACAAAA at -139 (score 5.8); AAATGTAAGCACTTACAAAA at -42 (score 6.3). Genes: uxaB2 (CLOBOL_06887): Altronate oxidoreductase (EC 1.1.1.58).
- uxaA. Sites: TTCTGTAAGCGCTTACAAGC at -192 (score 5.8); AATTGTAAGCACTTACAAAA at -89 (score 6.3). Genes: uxaA (CLOBOL_01978): Altronate hydrolase (EC 4.2.1.7).
- pfkA. Site: TTTTGTAAGCGCTTACAATT at -37 (score 6.4). Genes: pfkA (CLOBOL_01311): 6-phosphofructokinase (EC 2.7.1.11).
- uxuR-uxaC. Sites: TTTTGTAAGTGCTTACAATT at -137 (score 6.3); GCTTGTAAGCGCTTACAGAA at -34 (score 5.8). Genes: uxuR (CLOBOL_01979): Predicted transcription regulator for glucuronate utilization, LacI family; uxaC (CLOBOL_01980): Uronate isomerase (EC 5.3.1.12).
